Compound: 4,6-Dihydroxyquinoline
KEGG compound C05639
Also called: Quinoline-4,6-diol

Properties
- Formula: C9H7NO2
- Exact mass: 161.0477
- Mol weight: 161.16

Reactions
- 5-Hydroxykynurenamine + H2O + Oxygen <=> 4,6-Dihydroxyquinoline + Ammonia + Hydrogen peroxide + H2O (R04908, EC 1.4.3.4)

Pathways
- Tryptophan metabolism (map00380)
- Metabolic pathways (map01100)

Cross-references
- PubChem: 7950
- ChEBI: 28799
- NIKKAJI: J2.366.464J
